Automatic matches of the figure's words to Homo sapiens gene names (unchecked): IFNAR2, IFNAR1, TYK2, STAT3, STAT1, MYD88, MAL, TRAF3, IRAK4, TRAF6, MKKS, IRF9, FOS, JUN, IRF7, IRF3, IL6

Caption: Schematic diagram shows major signaling pathways stimulated by IFN-α/β (mediated by the type I IFN receptor) and viral pathogen-associated molecular patterns (PAMPs) and/or ICs-containing nucleic acids (mediated by endosomal TLRs). PAMPs or their mimics are detected by TLRs and RNA helicases. The signaling pathways finally lead to the induction of IFN-α/β as well as several IFN-inducible genes. IFN-α/β is then secreted and signals through the type I IFN receptor and the JAK/STAT pathway to regulate the expression of IFN-inducible genes, thereby generating antiviral, anti-proliferative, and immunomodulatory effects.
Paper: The Type I Interferons: Basic Concepts and Clinical Relevance in Immune-mediated Inflammatory Diseases. Consuelo M. López de Padilla, et al. Gene. ;576(1 0 1):14-21. PMC4666791, F1
Pathway figure: Schematic diagram shows major signaling pathways stimulated by IFNA/B (mediated by the type I IFN receptor) and viral pathogen-associated molecular patterns (PAMPs) and/or ICs-containing nucleic acids (mediated by endosomal TLRs)
